MNXR152656: (3R)-3-Hydroxydecanoyl-[acyl-carrier-protein]:NADP+ oxidoreductase

Reaction: NADP(+) + (R)-3-Hydroxydecanoyl-[acyl-carrier protein] = 3-oxodecanoyl-acp + NADPH
Not balanced or not checked.
Compounds:
- NADP(+) (MNXM5; chebi:58349), C21H25N7O17P3, charge -3, SMILES NC(=O)C1=CC=C[N+]([C@@H]2O[C@H](COP(=O)([O-])OP(=O)([O-])OC[C@H]3O[C@@H](N4C=NC5=C4N=CN=C5N)[C@H](OP(=O)([O-])[O-])[C@@H]3O)[C@@H](O)[C@H]2O)=C1
- (R)-3-Hydroxydecanoyl-[acyl-carrier protein] (MNXM728731; seedM:cpd11482)
- 3-oxodecanoyl-acp (MNXM728595; seedM:cpd11487)
- NADPH (MNXM738702; chebi:57783), C21H26N7O17P3, charge -4, SMILES NC(=O)C1=CN([C@@H]2O[C@H](COP(=O)([O-])OP(=O)([O-])OC[C@H]3O[C@@H](N4C=NC5=C4N=CN=C5N)[C@H](OP(=O)([O-])[O-])[C@@H]3O)[C@@H](O)[C@H]2O)C=CC1
EC numbers: 1.1.1.100 (3-oxoacyl-[acyl-carrier-protein] reductase); 2.3.1.85 (fatty-acid synthase system); 2.3.1.86 (fatty-acyl-CoA synthase system)

The same reaction in each source database:
- ModelSEED rxn05338 ((3R)-3-Hydroxydecanoyl-[acyl-carrier-protein]:NADP+ oxidoreductase; 3-oxo-decanoyl-[acyl-carrier protein] reductase; 3-oxoacyl-[acyl-carrier protein] reductase, 3-ketoacyl-acyl carrier protein reductase; 3-oxoacyl-[acyl-carrier-protein] reductase (n-C10:0); 3oxoacyl-acp reductase (c10:0); R04534): NADP + (R)-3-Hydroxydecanoyl-[acyl-carrier protein] = NADPH + H+ + 3-oxodecanoyl-acp
- ModelSEED rxn31255 (3-oxoacyl-[acyl-carrier protein] reductase, chloroplast / 3-ketoacyl-acyl carrier protein reductase; (3R)-3-Hydroxydecanoyl-[acyl-carrier-protein]:NADP+ oxidoreductase; 3-oxo-decanoyl-[acyl-carrier protein] reductase; 3-oxoacyl-[acyl-carrier protein] reductase, 3-ketoacyl-acyl carrier protein reductase; 3-oxoacyl-[acyl-carrier-protein] reductase (n-C10:0); 3oxoacyl-acp reductase (c10:0); R_R04534_p): NADP + (R)-3-Hydroxydecanoyl-[acyl-carrier protein] = NADPH + H+ + 3-oxodecanoyl-acp
